Pathway figure: Expression changes of genes associated with protein processing in the endoplasmic reticulum by the correction of LRRK2 by BAC DNA
Paper: Transcriptome signatures of human neural stem cells derived from LRRK2 gene therapeutic cells. Doyeong Kim, et al. Sci Rep. 2025;15(NA). PMC11986138, F1
Text mining of the figure suggests these Homo sapiens genes: SEC13, PC, SVIP, PAG1, 100187907, ATR, CASP12, ATF6, ATF4, RBX1

Caption: Expression changes of genes associated with protein processing in the endoplasmic reticulum by the correction of LRRK2 by BAC DNA. The changes in gene expression associated with the KEGG pathway "Protein Processing in the Endoplasmic Reticulum" (KEGG ID: 04141) in NSCs harboring the LRRK2 G2019S mutation, comparing cells corrected with BAC DNA to uncorrected controls at passage 2. Genes are color-coded based on log2 fold change (log2FC) values, with red indicating upregulation and green indicating downregulation. Key changes include the upregulation of chaperones (Hsp40, Hsp70), protein disulfide isomerases (PDIs), and oligosaccharyltransferases (OSTs), along with the downregulation of the ASK1-MKK7-JNK signaling pathway
